One subsystem of iUMNK88_1353, a genome-scale metabolic model of Escherichia coli UMNK88: 4 reactions and 1 gene.

- H+ [periplasm] + S-Methyl-L-methionine [periplasm] → H+ [cytosol] + S-Methyl-L-methionine [cytosol]. S-methylmethionine permease (periplasm), no gene assigned. MetaNetX MNXR101658.
- 5-Dehydro-D-gluconate [periplasm] + H+ [periplasm] ⇌ 5-Dehydro-D-gluconate [cytosol] + H+ [cytosol]. 5-Dehydro-D-gluconate transport via proton symport, reversible (periplasm), no gene assigned. Rhea 28820, 28822; MetaNetX MNXR95066.
- H+ [periplasm] + L-Idonate [periplasm] ⇌ H+ [cytosol] + L-Idonate [cytosol]. L-idonate transport via proton symport, reversible (periplasm) (EC 3.6.3), no gene assigned. Rhea 29572, 29573; MetaNetX MNXR100803.
- H+ [cytosol] + Indole [cytosol] → H+ [periplasm] + Indole [periplasm]. Indole transport via proton symport, irreversible (periplasm), encoded by acrA [UMNK88_516]. Rhea 29228, 29227; MetaNetX MNXR100835.

Subsystem: Transport; Inner Membrane